Protein lipoylation via endogenous pathway in Brucella canis (strain ATCC 23365 / NCTC 10854 / RM-666)

Class: Protein modification

Sub-pathway: protein N(6)-(lipoyl)lysine from octanoyl-[acyl-carrier-protein]
Step 2 of 2: Lipoyl synthase, gene lipA (BCAN_A1143), UniProt A9M5D7, EC 2.8.1.8
  [[Fe-S] cluster scaffold protein carrying a second [4Fe-4S](2+) cluster] + N(6)-octanoyl-L-lysyl-[protein] + 2 oxidized [2Fe-2S]-[ferredoxin] + 2 S-adenosyl-L-methionine + 4 H(+) = [[Fe-S] cluster scaffold protein] + N(6)-[(R)-dihydrolipoyl]-L-lysyl-[protein] + 4 Fe(3+) + 2 hydrogen sulfide + 2 5'-deoxyadenosine + 2 L-methionine + 2 reduced [2Fe-2S]-[ferredoxin] [RHEA:16585]
  Cofactors: [4Fe-4S] cluster
  Location: Cytoplasm
  Evidence for the pathway: by sequence model
